tomB-hha
Escherichia coli K-12 MG1655, RegulonDB 14.5

Location: 480090-480708, reverse strand
Promoter sequences: the transcription start is the capital letter

Genes in order:
1. tomB (b0461): Hha toxicity modulator TomB
2. hha (b0460): haemolysin expression-modulating protein Hha

Transcription units:
- tomB, hha, from promoter tomBp (sigma70), start -86 from tomB, sequence attgtaatttttcgtaataatgcgatgaaaacctgcaaagagtggcttatagttaagctaAcaaacgagagggcaagtcca; activated by BasR-phosphorylated, CpxR-phosphorylated; repressed by PdhR. Weak evidence.
